MNXR182711: RXN-698

Reaction: (3S,5R,6R)-3,5-dihydroxy-6,7-didehydro-5,6-dihydro-12'-apo-beta-caroten-12'-al + CPD1F-92 = 9'-cis-neoxanthin + O2
Not balanced or not checked.
Compounds:
- (3S,5R,6R)-3,5-dihydroxy-6,7-didehydro-5,6-dihydro-12'-apo-beta-caroten-12'-al (MNXM1104489; chebi:34596), C25H34O3, charge 0, SMILES C/C(C=O)=C\C=C\C=C(C)\C=C\C=C(/C)C=C=C1C(C)(C)C[C@H](O)C[C@@]1(C)O
- CPD1F-92 (MNXM507082; seedM:cpd28829)
- 9'-cis-neoxanthin (MNXM1371445; chebi:35306), C40H56O4, charge 0, SMILES CC(=C/C=C/C(C)=C/C=C/C=C(C)/C=C/C=C(\C)C=C=C1C(C)(C)C[C@H](O)C[C@@]1(C)O)/C=C/[C@@]12O[C@]1(C)C[C@@H](O)CC2(C)C
- O2 (MNXM735438; chebi:15379), O2, charge 0, SMILES O=O

The same reaction in each source database:
- ModelSEED rxn39102 (RXN-698; reac_884): O2 + 9'-cis-Neoxanthin = C25-Allenic-apo-aldehyde + CPD1F-92
